Serpinh1 (MGI:MGI:88283)
Organism: Mus musculus
Type: Gene Ontology causal activity model

Annotated activities:
- Serpinh1 acts causally upstream of or within protein maturation (input Col1a1) [mutant phenotype: PMID 10995453]
- Serpinh1 acts causally upstream of or within collagen fibril organization (occurs in intervertebral disc) [mutant phenotype: PMID 22492985]
- Serpinh1 acts causally upstream of or within collagen fibril organization [mutant phenotype: PMID 10995453]
- Serpinh1 acts causally upstream of or within chondrocyte development involved in endochondral bone morphogenesis (occurs in skeleton; results in development of chondrocyte) [mutant phenotype: PMID 22492985]
- Serpinh1 acts causally upstream of or within collagen biosynthetic process [mutant phenotype: PMID 10995453]
- Serpinh1 has protein binding; input C1ql3 [physical interaction: PMID 10862616]
- Serpinh1 has protein folding chaperone [direct assay: PMID 10862616]
Other statements:
- Serpinh1 (located in cytoplasm (part of tooth; part of fibroblast)) [direct assay: PMID 8018053]
- Serpinh1 (located in endoplasmic reticulum (part of chondrocyte)) [direct assay: PMID 21606205]
- Serpinh1 (located in endoplasmic reticulum) [sequence orthology: PMID 23269685]